Data on one enzyme class from the literature (BRENDA)
Reaction: endohydrolysis of the D-mannuronide linkages of polymannuronate
Natural substrates and products in Pseudomonas aeruginosa: polymannuronic acid exopolysaccharide + H2O -> ? (from Pseudomonas aeruginosa, strain PM1) [Dunne 1985]
Substrates and products in Pseudomonas aeruginosa: alginic acid + H2O -> ? (little activity) [Dunne 1985]
Metals and ions in Pseudomonas aeruginosa: CaCl2 (5 mM: slight stimulation, at 17 mM inhibition) [Dunne 1985]; KCl (3 mM: stimulation, above 10 mM: inhibition) [Dunne 1985]; MgCl2 (3 mM: slight stimulation, at 9 mM inhibition) [Dunne 1985]; MgSO4 (3 mM: slight stimulation, at 14 mM inhibition) [Dunne 1985]; NaCl (3 mM: stimulation, above 10 mM: inhibition) [Dunne 1985]
Inhibitors (-) in Pseudomonas aeruginosa: CaCl2 (at 17 mM inhibition) [Dunne 1985]; EDTA (0.5 mM: 35% inhibition) [Dunne 1985]; KCl (50 mM: 50% inhibition) [Dunne 1985]; MgCl2 (at 9 mM inhibition) [Dunne 1985]; MgSO4 (at 14 mM inhibition) [Dunne 1985]; NaCl (50 mM: 40% inhibition) [Dunne 1985]
KM in Pseudomonas aeruginosa: 0.096 mM for polymannuronic acid exopolysaccharide (37°C, pH 7.5, from Pseudomonas aeruginosa, strain PM1) [Dunne 1985]
Specific activity in Pseudomonas aeruginosa: 0.8 µmol/min/mg (sonicated cells with EDTA) [Dunne 1985]; 2 µmol/min/mg (sonicated cells without EDTA) [Dunne 1985]; 3.8 µmol/min/mg (supernatant of cells with EDTA) [Dunne 1985]
Localisation in Pseudomonas aeruginosa: extracellular [Dunne 1985]; membrane (associated with outer cell membrane) [Dunne 1985]; periplasm [Dunne 1985]
Subunits in Pseudomonas aeruginosa: major band: 53000 Da, minor band: 23000 Da, SDS-PAGE [Dunne 1985]
pH optimum in Pseudomonas aeruginosa: 8 [Dunne 1985]
Temperature optimum in Pseudomonas aeruginosa: 37 °C (assay at) [Dunne 1985]
Purification in Pseudomonas aeruginosa: partial [Dunne 1985]

Enzyme: EC 3.2.1.121: polymannuronate hydrolase.
Class: Hydrolases > Glycosylases > Glycosidases, i.e. enzymes that hydrolyse O- and S-glycosyl compounds
Synonyms: polymannuronate depolymerase, polymannuronic acid polymerase
Protein in Pseudomonas aeruginosa: studied in [Dunne 1985]

References:
[Dunne 1985] Dunne, M.W.; Buckmire, F.L.A. Partial purification and characterization of a polymannuronic acid depolymerase produced by a mycoid strain of Pseudomonas aeruginosa isolated from a patient with cystic fibrosis (1985), Appl. Environ. Microbiol., 50, 562-567.